Increased, blood uric acid concentration leads to Occurrence, tophi (urate) deposition
Key event relationship 1132, AOP-Wiki
Upstream event: Increased, blood uric acid concentration
Downstream event: Occurrence, tophi (urate) deposition

Part of:
- Organic anion transporter (OAT1) inhibition leading to renal failure and mortality (AOP 138)
- Cyclooxygenase 1 (COX1) inhibition leading to renal failure and mortality (AOP 177)